Candidate Homo sapiens genes, from OCR of the figure and alias matching: EGF, EGFR, GAA, SRC

Caption: (A) 247R triggers constitutive, β-arrestin1/Src/MMP-2-dependent EGFR transactivation leading to ERK activation, cell cycle progression and cell proliferation. (B) Agonist stimulation of 247R cells triggers MMP/EGFR-dependent hypertrophy in SMCs.
Paper: Alpha1a-Adrenoceptor Genetic Variant Triggers Vascular Smooth Muscle Cell Hyperproliferation and Agonist Induced Hypertrophy via EGFR Transactivation Pathway. Irina Gradinaru, et al. PLoS One. 2015;10(11):e0142787. PMC4646490, F8
Pathway figure: Alpha1a-Adrenoceptor Genetic Variant Triggers Vascular Smooth Muscle Cell Hyperproliferation and Agonist Induced Hypertrophy via EGFR Transactivation Pathway
